Reaction: H2O + alpha-D-Glucose 1-phosphate <-> Phosphate + alpha-D-Glucose (SABIO-RK)
Pathways: Glycolysis/Gluconeogenesis; Microbial metabolism in diverse environments
KEGG Reaction: R00947